L-arginine biosynthesis in Photobacterium profundum (strain SS9)

Class: Amino-acid biosynthesis

Regulator: Arginine repressor, gene argR (PBPRA0390), UniProt Q6LV53
  Location: Cytoplasm
  Function: Regulates arginine biosynthesis genes.

Sub-pathway: N(2)-acetyl-L-ornithine from L-glutamate
Step 1 of 4: Amino-acid acetyltransferase, gene argA (PBPRA2996), UniProt Q6LMZ6, EC 2.3.1.1
  L-glutamate + acetyl-CoA = N-acetyl-L-glutamate + CoA + H(+) [RHEA:24292]
  Location: Cytoplasm
  Evidence for the pathway: by sequence model
Step 2 of 4: Acetylglutamate kinase, gene argB (PBPRA0267), UniProt Q6LVG9, EC 2.7.2.8
  N-acetyl-L-glutamate + ATP = N-acetyl-L-glutamyl 5-phosphate + ADP [RHEA:14629]
  Location: Cytoplasm
  Function: Catalyzes the ATP-dependent phosphorylation of N-acetyl-L-glutamate.
  Evidence for the pathway: by sequence model

Sub-pathway: carbamoyl phosphate from bicarbonate
Step 1 of 1: Carbamoyl phosphate synthase small chain, gene carA (PBPRA0596), UniProt Q6LUK6, EC 6.3.5.5
  hydrogencarbonate + L-glutamine + 2 ATP + H2O = carbamoyl phosphate + L-glutamate + 2 ADP + phosphate + 2 H(+) [RHEA:18633]
  L-glutamine + H2O = L-glutamate + NH4(+) [RHEA:15889]
  Evidence for the pathway: by sequence model

Sub-pathway: L-arginine from L-ornithine and carbamoyl phosphate
Step 1 of 3: Ornithine carbamoyltransferase, gene argF (PBPRB1924), UniProt Q6LG09, EC 2.1.3.3
  carbamoyl phosphate + L-ornithine = L-citrulline + phosphate + H(+) [RHEA:19513]
  Location: Cytoplasm
  Function: Reversibly catalyzes the transfer of the carbamoyl group from carbamoyl phosphate (CP) to the N(epsilon) atom of ornithine (ORN) to produce L-citrulline.
  Evidence for the pathway: by sequence model
Step 2 of 3: Argininosuccinate synthase, gene argG (PBPRA0268), UniProt Q6LVG8, EC 6.3.4.5
  L-citrulline + L-aspartate + ATP = 2-(N(omega)-L-arginino)succinate + AMP + diphosphate + H(+) [RHEA:10932]
  Location: Cytoplasm
  Evidence for the pathway: by sequence model
